iSDY_1059: Threonine and Lysine Metabolism
Organism: Shigella dysenteriae Sd197
17 reactions and 17 genes.

reaction | equation | compartment | EC | gene rule | PMID
ASPK: Aspartate kinase | L-Aspartate + ATP <=> 4-Phospho-L-aspartate + ADP | cytosol | 2.7.2.4 | thrA [SDY_0002] or metL [SDY_3775] or lysC [SDY_4227] | -
ASAD: Aspartate-semialdehyde dehydrogenase | L-Aspartate 4-semialdehyde + NADP+ + Phosphate <=> 4-Phospho-L-aspartate + H+ + NADPH | cytosol | 1.2.1.11 | asd [SDY_3579] | -
ATHRDHr: L-allo-threonine dehydrogenase | L-Allo-threonine + NADP+ <=> L-2-Amino-3-oxobutanoate + H+ + NADPH | cytosol | 1.1.1.381 | ydfG [SDY_1586] | -
AOBUTDs: L-2-amino-3-oxobutanoate decarboxylation (spontaneous) | L-2-Amino-3-oxobutanoate + H+ => Aminoacetone + CO2 | cytosol | 1.1.1.381 | none (spontaneous) | -
APPLDHr: Aminopropanol dehydrogenase reversible | Aminoacetone + H+ + NADH <=> 1-Aminopropan-2-ol + NAD+ | cytosol | 2.3.1.37, 1.1.1.75 | gldA [SDY_3780] | -
HSDy: Homoserine dehydrogenase (NADPH) | L-Homoserine + NADP+ <=> L-Aspartate 4-semialdehyde + H+ + NADPH | cytosol | 1.1.1.3 | metL [SDY_3775] or thrA [SDY_0002] | -
DHDPS: Dihydrodipicolinate synthase | L-Aspartate 4-semialdehyde + Pyruvate => 2,3-Dihydrodipicolinate + 2 H2O + H+ | cytosol | - | dapA [SDY_2667] | -
DHDPRy: Dihydrodipicolinate reductase (NADPH) | 2,3-Dihydrodipicolinate + H+ + NADPH => NADP+ + 2,3,4,5-Tetrahydrodipicolinate | cytosol | 1.3.1.26 | dapB [SDY_0053] | -
THDPS: Tetrahydrodipicolinate succinylase | H2O + Succinyl-CoA + 2,3,4,5-Tetrahydrodipicolinate => CoA + N-Succinyl-2-L-amino-6-oxoheptanedioate | cytosol | 2.3.1.117 | dapD [SDY_0182] | -
SDPTA: Succinyldiaminopimelate transaminase | 2-Oxoglutarate + N-Succinyl-LL-2,6-diaminoheptanedioate <=> L-Glutamate + N-Succinyl-2-L-amino-6-oxoheptanedioate | cytosol | 2.6.1.17 | argD [SDY_3521] | -
HSK: Homoserine kinase | ATP + L-Homoserine => ADP + H+ + O-Phospho-L-homoserine | cytosol | 2.7.1.39 | thrB [SDY_0003] | -
THRS: Threonine synthase | H2O + O-Phospho-L-homoserine => Phosphate + L-Threonine | cytosol | 4.2.3.1 | thrC [SDY_0004] | -
THRA: Threonine aldolase | L-Threonine => Acetaldehyde + Glycine | cytosol | 4.1.2.5, 4.1.2.48 | glyA [SDY_2741] or ybjU [SDY_2393] | -
THRA2: L-allo-Threonine Aldolase | L-Allo-threonine => Acetaldehyde + Glycine | cytosol | - | glyA [SDY_2741] or ybjU [SDY_2393] | -
SDPDS: Succinyl-diaminopimelate desuccinylase | H2O + N-Succinyl-LL-2,6-diaminoheptanedioate => LL-2,6-Diaminoheptanedioate + Succinate | cytosol | 3.5.1.18 | dapE [SDY_2656] | -
DAPE: Diaminopimelate epimerase | LL-2,6-Diaminoheptanedioate <=> Meso-2,6-Diaminoheptanedioate | cytosol | 5.1.1.7 | dapF [SDY_3936] | -
DAPDC: Diaminopimelate decarboxylase | Meso-2,6-Diaminoheptanedioate + H+ => CO2 + L-Lysine | cytosol | 4.1.1.20 | lysA [SDY_3055] | -